Pathway figure: Expanding the Disorder-Function Paradigm in the C-Terminal Tails of Erbbs
Paper: Expanding the Disorder-Function Paradigm in the C-Terminal Tails of Erbbs. Louise Pinet, et al. Biomolecules. 2021 Nov;11(11):1690. PMC8615588, F1
Automatic matches of the figure's words to Homo sapiens gene names (unchecked): EGF, EGFR, ERBB2, ERBB3, TGFA, NRG3, NRG1, NRG4, NRG2, RHOA, ECD, GRB2, ERBB4
Automatic matches of the figure's words to Mus musculus gene names (unchecked): Egf, Egfr, Erbb2, Erbb3, Tgfa, ras, Nrg3, Nrg1, Nrg4, Nrg2, Rhoa, Ecd, Grb2, Erbb4

Caption: ErbBs structure and signaling mechanism. (A) Schematic representation of the role of ErbBs in signal transduction. Only some of the signaling pathways are represented here. The cross on ErbB3 kinase domain indicates its weak activity. ErbB2 is shown in its constitutively dimerization-prone conformation. (B) The different steps of ErbB signal transduction, with the example of ErbB1 ligand EGF triggering ErbB1/2 heterodimerization, ErbB1 kinase activation, and Ras/MAPK pathway activation through binding of the adaptor protein Grb2. (C) Model structure of activated full-length EGFR from structures and models of individual domains. A model for the C-terminal tail (CT) is lacking. Reproduced with permission from []. (D) Overall domain organization of EGFR and ErbB2 with numbering. For the ECD, in orange are leucine-rich repeat domains (domains I and III), and in blue are cystein-rich domains (domains II and IV). The Uniprot numbering is used (unless otherwise stated) in this review. For EGFR, the alternative numbering sometimes used excludes the signal peptide in the N-terminus. For ErbB2, the alternative numbering is that of rat ErbB2 (neu). In the CT, all tyrosine positions are indicated, with * on the ones that are known autophosphorylation sites.
